itgb8 (ZFIN:ZDB-GENE-071213-3)
Organism: Danio rerio
Type: Gene Ontology causal activity model

Annotated activities:
- itgb8 acts causally upstream of or within endothelial cell proliferation [genetic interaction: PMID 22206757]
- itgb8 acts causally upstream of or within vasculature development [genetic interaction: PMID 26586223]
- itgb8 acts causally upstream of or within blood vessel development [mutant phenotype: PMID 22206757]
- itgb8 acts causally upstream of or within angiogenesis [genetic interaction: PMID 22206757]